beta-N-acetylhexosaminidase
KEGG ortholog K01207
Symbol: nagZ
EC: 3.2.1.52

Reactions catalysed
  Chitobiose + H2O <=> 2 N-Acetyl-D-glucosamine (R00022)
  G00711 + H2O <=> G10008 + N-Acetyl-D-glucosamine (R10831)

Pathways
  Amino sugar and nucleotide sugar metabolism (map00520)
  Glycosaminoglycan degradation (map00531)
  Metabolic pathways (map01100)
  beta-Lactam resistance (map01501)

Functional classification
  Enzymes > 3. Hydrolases > 3.2  Glycosylases > 3.2.1  Glycosidases, i.e. enzymes that hydrolyse O- and S-glycosyl compounds > 3.2.1.52  beta-N-acetylhexosaminidase

Genes in model organisms
  Escherichia coli K-12 MG1655: nagZ
  Bacillus subtilis subsp. subtilis 168: ybbD
  Mycobacterium tuberculosis H37Rv: lpqI
  Pseudomonas aeruginosa PAO1: nagZ

Cross-references
  COG: COG1472
  GO: 0004563

References
  Cheng Q et al. Molecular characterization of the beta-N-acetylglucosaminidase of Escherichia coli and its role in cell wall recycling. J Bacteriol 182:4836-40 (2000) doi:10.1128/JB.182.17.4836-4840.2000
  Moynihan PJ et al. The hydrolase LpqI primes mycobacterial peptidoglycan recycling. Nat Commun 10:2647 (2019) doi:10.1038/s41467-019-10586-2
